Data on one enzyme class from the literature (BRENDA)
Reaction: 5-phospho-alpha-D-ribose 1,2-cyclic phosphate + H2O = alpha-D-ribose 1,5-bisphosphate
Substrates and products in Escherichia coli: 2',3'-cAMP + H2O -> 3'-AMP [Podzelinska 2009]; 2',3'-cCMP + H2O -> 3'-CMP [Podzelinska 2009]; 2',3'-cGMP + H2O -> 3'-GMP [Podzelinska 2009]; bis(p-nitrophenyl)phosphate + H2O -> ? [Podzelinska 2009, He 2011]; highest activity is observed with 2',3'-cyclic nucleotides. This reaction is regiospecific, with only the 3'-nucleotide product being observed. No activity toward RNA, 3',5'-cyclic nucleotides, p-nitrophenyl phosphate [Podzelinska 2009]; thymidine 5'-monophosphate p-nitrophenyl ester + H2O -> ? [Podzelinska 2009]; methyl 2,4-dichlorophenyl phosphate + H2O -> ? [He 2011]; methyl 2,4-dinitrophenyl phosphate + H2O -> ? [He 2011]; methyl 2,5-dinitrophenyl phosphate + H2O -> ? [He 2011]; methyl 2-chloro-4-nitrophenyl phosphate + H2O -> ? [He 2011]; methyl 3-nitrophenyl phosphate + H2O -> ? [He 2011]; methyl 4-chlorophenyl phosphate + H2O -> ? [He 2011]; methyl 4-cyanophenyl phosphate + H2O -> ? [He 2011]; methyl 4-nitrophenyl phosphate + H2O -> ? [He 2011]; methyl nitrophenyl phosphate + H2O -> ? [He 2011]; methyl phenyl phosphate + H2O -> ? [He 2011]; 5-phospho-alpha-D-ribose 1,2-cyclic phosphate + H2O -> alpha-D-ribose 1,5-bisphosphate (product: enzyme PhnP regiospecifically converts 5-phospho-alpha-D-ribosyl 1,2-cyclic to alpha-D-ribosyl 1,5-bisphosphate) [Hove-Jensen 2011]; alpha-D-ribosyl 1,2-cyclic phosphate + H2O -> alpha-D-ribosyl 1-phosphate (enzyme PhnP regiospecifically converts alpha-D-ribosyl 1,2-cyclic phosphate to alpha-D-ribosyl 1-phosphate) [Hove-Jensen 2011]
Metals and ions in Escherichia coli: Mn2+ (distinct preference for Mn2+ and Ni2+ for catalysis. 0.13 mol per mol of monomer) [Podzelinska 2009]; Ni2+ (preference for Mn2+ and Ni2+ for catalysis. 1.3 mol per mol of monomer) [Podzelinska 2009]; Zn2+ (poor activity with Zn2+) [Podzelinska 2009]; Mn2+ (inhibitor orthovanadate binds in a tetrahedral geometry by the two catalytic manganese ions and the putative general acid residue H200) [He 2011]; Ni2+ (may substitute for Mn2+) [He 2011]
Inhibitors (-) in Escherichia coli: orthovanadate (crystallization data) [He 2011]
KM in Escherichia coli: 0.11 mM for 2',3'-cAMP (pH 7.2, 25°C, presence of Mn2+) [Podzelinska 2009]; 0.14 mM for 2',3'-cCMP (pH 7.2, 25°C, presence of Mn2+) [Podzelinska 2009]; 0.31 mM for 2',3'-cGMP (pH 7.2, 25°C, presence of Mn2+) [Podzelinska 2009]; 0.68 mM for bis(p-nitrophenyl)phosphate (pH 7.2, 25°C, presence of Zn2+) [Podzelinska 2009]; 2.3 mM for bis(p-nitrophenyl)phosphate (pH 7.2, 25°C, presence of Ni2+) [Podzelinska 2009]; 2.9 mM for bis(p-nitrophenyl)phosphate (pH 7.2, 25°C, presence of Mn2+) [Podzelinska 2009]; 15 mM for thymidine 5'-monophosphate p-nitrophenyl ester (pH 7.2, 25°C, presence of Mn2+) [Podzelinska 2009]; 2.4 mM for bis(p-nitrophenyl)phosphate (mutant D54A, pH 7.1, 25°C, presence of Mn2+) [He 2011]; 3 mM for bis(p-nitrophenyl)phosphate (mutant H222A, pH 7.1, 25°C, presence of Mn2+) [He 2011]; 3.4 mM for bis(p-nitrophenyl)phosphate (mutant D187A, pH 7.1, 25°C, presence of Mn2+) [He 2011]; 3.5 mM for bis(p-nitrophenyl)phosphate (wild-type, pH 7.1, 25°C, presence of Mn2+) [He 2011]; 3.7 mM for bis(p-nitrophenyl)phosphate (mutant D164A, pH 7.1, 25°C, presence of Mn2+) [He 2011]; 3.7 mM for bis(p-nitrophenyl)phosphate (mutant D80A, pH 7.1, 25°C, presence of Mn2+) [He 2011]; 3.8 mM for bis(p-nitrophenyl)phosphate (mutant H78A, pH 7.1, 25°C, presence of Mn2+) [He 2011]; 18 mM for bis(p-nitrophenyl)phosphate (mutant H200A, pH 7.1, 25°C, presence of Mn2+) [He 2011]; 28 mM for bis(p-nitrophenyl)phosphate (mutant T75A, pH 7.1, 25°C, presence of Mn2+) [He 2011]
kcat in Escherichia coli: 0.03 s-1 for bis(p-nitrophenyl)phosphate (pH 7.2, 25°C, presence of Zn2+) [Podzelinska 2009]; 0.08 s-1 for thymidine 5'-monophosphate p-nitrophenyl ester (pH 7.2, 25°C, presence of Mn2+) [Podzelinska 2009]; 0.64 s-1 for 2',3'-cCMP (pH 7.2, 25°C, presence of Mn2+) [Podzelinska 2009]; 1.19 s-1 for bis(p-nitrophenyl)phosphate (pH 7.2, 25°C, presence of Mn2+) [Podzelinska 2009]; 1.23 s-1 for 2',3'-cGMP (pH 7.2, 25°C, presence of Mn2+) [Podzelinska 2009]; 1.71 s-1 for 2',3'-cAMP (pH 7.2, 25°C, presence of Mn2+) [Podzelinska 2009]; 4.1 s-1 for bis(p-nitrophenyl)phosphate (pH 7.2, 25°C, presence of Ni2+) [Podzelinska 2009]; 0.001 s-1 for bis(p-nitrophenyl)phosphate (mutant D164A, pH 7.1, 25°C, presence of Mn2+) [He 2011]; 0.001 s-1 for bis(p-nitrophenyl)phosphate (mutant D54A, pH 7.1, 25°C, presence of Mn2+) [He 2011]; 0.001 s-1 for bis(p-nitrophenyl)phosphate (mutant D80A, pH 7.1, 25°C, presence of Mn2+) [He 2011]; 0.003 s-1 for bis(p-nitrophenyl)phosphate (mutant H78A, pH 7.1, 25°C, presence of Mn2+) [He 2011]; 0.13 s-1 for bis(p-nitrophenyl)phosphate (mutant H222A, pH 7.1, 25°C, presence of Mn2+) [He 2011]; 0.25 s-1 for bis(p-nitrophenyl)phosphate (mutant T75A, pH 7.1, 25°C, presence of Mn2+) [He 2011]; 0.55 s-1 for bis(p-nitrophenyl)phosphate (mutant H200A, pH 7.1, 25°C, presence of Mn2+) [He 2011]; 0.88 s-1 for bis(p-nitrophenyl)phosphate (mutant D187A, pH 7.1, 25°C, presence of Mn2+) [He 2011]; 1.07 s-1 for bis(p-nitrophenyl)phosphate (wild-type, pH 7.1, 25°C, presence of Mn2+) [He 2011]
kcat/KM in Escherichia coli: 0.005 mM-1 s-1 for thymidine 5'-monophosphate p-nitrophenyl ester (pH 7.2, 25°C, presence of Mn2+) [Podzelinska 2009]; 0.044 mM-1 s-1 for bis(p-nitrophenyl)phosphate (pH 7.2, 25°C, presence of Zn2+) [Podzelinska 2009]; 0.41 mM-1 s-1 for bis(p-nitrophenyl)phosphate (pH 7.2, 25°C, presence of Mn2+) [Podzelinska 2009]; 1.77 mM-1 s-1 for bis(p-nitrophenyl)phosphate (pH 7.2, 25°C, presence of Ni2+) [Podzelinska 2009]; 3.91 mM-1 s-1 for 2',3'-cGMP (pH 7.2, 25°C, presence of Mn2+) [Podzelinska 2009]; 4.22 mM-1 s-1 for 2',3'-cCMP (pH 7.2, 25°C, presence of Mn2+) [Podzelinska 2009]; 15.8 mM-1 s-1 for 2',3'-cAMP (pH 7.2, 25°C, presence of Mn2+) [Podzelinska 2009]; 0.001 mM-1 s-1 for bis(p-nitrophenyl)phosphate (mutant H78A, pH 7.1, 25°C, presence of Mn2+) [He 2011]; 0.0024 mM-1 s-1 for methyl 4-chlorophenyl phosphate (wild-type, pH 7.1, 25°C, presence of Mn2+) [He 2011]; 0.006 mM-1 s-1 for methyl 4-cyanophenyl phosphate (wild-type, pH 7.1, 25°C, presence of Mn2+) [He 2011]; 0.009 mM-1 s-1 for bis(p-nitrophenyl)phosphate (mutant T75A, pH 7.1, 25°C, presence of Mn2+) [He 2011]; 0.009 mM-1 s-1 for methyl phenyl phosphate (wild-type, pH 7.1, 25°C, presence of Mn2+) [He 2011]; 0.03 mM-1 s-1 for bis(p-nitrophenyl)phosphate (mutant H200A, pH 7.1, 25°C, presence of Mn2+) [He 2011]; 0.041 mM-1 s-1 for methyl 3-nitrophenyl phosphate (wild-type, pH 7.1, 25°C, presence of Mn2+) [He 2011]; 0.043 mM-1 s-1 for bis(p-nitrophenyl)phosphate (mutant H222A, pH 7.1, 25°C, presence of Mn2+) [He 2011]; 0.047 mM-1 s-1 for methyl 4-nitrophenyl phosphate (wild-type, pH 7.1, 25°C, presence of Mn2+) [He 2011]; 0.124 mM-1 s-1 for methyl 2,4-dichlorophenyl phosphate (wild-type, pH 7.1, 25°C, presence of Mn2+) [He 2011]; 0.22 mM-1 s-1 for methyl 2,4-dinitrophenyl phosphate (wild-type, pH 7.1, 25°C, presence of Mn2+) [He 2011]; 0.25 mM-1 s-1 for bis(p-nitrophenyl)phosphate (mutant D187A, pH 7.1, 25°C, presence of Mn2+) [He 2011]; 0.29 mM-1 s-1 for methyl 2-chloro-4-nitrophenyl phosphate (wild-type, pH 7.1, 25°C, presence of Mn2+) [He 2011]; 0.3 mM-1 s-1 for bis(p-nitrophenyl)phosphate (wild-type, pH 7.1, 25°C, presence of Mn2+) [He 2011]; 0.68 mM-1 s-1 for methyl 2,5-dinitrophenyl phosphate (wild-type, pH 7.1, 25°C, presence of Mn2+) [He 2011]
Function in Escherichia coli: physiological function (mutants grown in the presence of alkylphosphonic acid or phosphite display the accumulation of alpha-D-ribosyl 1,2-cyclic phosphate and alpha-D-ribosyl 1-alkylphosphonate) [Hove-Jensen 2011]
Variants in Escherichia coli: D80A (inactive with substrate bis(p-nitrophenyl)phosphate) [Podzelinska 2009]; D164A (0.07% of wild-type activity) [He 2011]; D187A (83% of wild-type activity) [He 2011]; D54A (0.09% of wild-type activity) [He 2011]; D80A (0.07% of wild-type activity) [He 2011]; H200A (10% of wild-type activity, 6.33fold decrease in kcat/KM with substituted methyl phenylphosphate diesters with leaving group pKa values ranging from 4 to 8.4. With bis(pnitrophenyl)phosphate as a substrate, there is a 10fold decrease in kcat/KM, primarily the result of a large increase in KM. The nickel ion-activated H200A mutant displays a bell-shaped pH dependence for kcat/KM with pKa values comparable to those of the wild-type enzyme) [He 2011]; H222A (14% of wild-type activity) [He 2011]; H78A (0.3% of wild-type activity) [He 2011]; T75A (3% of wild-type activity) [He 2011]
pH optimum in Escherichia coli: 7.2 [Podzelinska 2009]; 7 [He 2011]
Crystal structure in Escherichia coli: to 1.4 A resolution. The active site of PhnP contains probably two Mn2+ ions surrounded by an array of active site residues that are identical to those observed in the tRNase Z enzymes. A second, remote Zn2+ binding site is also observed, composed of a set of cysteine and histidine residues that are strictly conserved in the PhnP family. This second metal ion site appears to stabilize a structural motif [Podzelinska 2009]; complexed with orthovanadate to 1.5 A resolution. Orthovanadate binds in a tetrahedral geometry by the two catalytic manganese ions and the putative general acid residue H200 [He 2011]

Substrates and products in Escherichia coli HO2536: 5-phospho-alpha-D-ribose 1,2-cyclic phosphate + H2O -> alpha-D-ribose 1,5-bisphosphate (product: enzyme PhnP regiospecifically converts 5-phospho-alpha-D-ribosyl 1,2-cyclic to alpha-D-ribosyl 1,5-bisphosphate) [Hove-Jensen 2011]; alpha-D-ribosyl 1,2-cyclic phosphate + H2O -> alpha-D-ribosyl 1-phosphate (enzyme PhnP regiospecifically converts alpha-D-ribosyl 1,2-cyclic phosphate to alpha-D-ribosyl 1-phosphate) [Hove-Jensen 2011]

Enzyme: EC 3.1.4.55: phosphoribosyl 1,2-cyclic phosphate phosphodiesterase.
Class: Hydrolases > Acting on ester bonds > Phosphoric-diester hydrolases
Synonyms: phnP
MetaCyc pathways: (aminomethyl)phosphonate degradation; glyphosate degradation III; methylphosphonate degradation I
KEGG pathways: Purine metabolism; Pyrimidine metabolism
Protein in Escherichia coli: phnP (P16692) [Podzelinska 2009, He 2011]; studied in [Hove-Jensen 2011]
Names used in Escherichia coli: phnP [Podzelinska 2009, He 2011]

References:
[Podzelinska 2009] Podzelinska, K.; He, S.M.; Wathier, M.; Yakunin, A.; Proudfoot, M.; Hove-Jensen, B.; Zechel, D.L.; Jia, Z. Structure of PhnP, a phosphodiesterase of the carbon-phosphorus lyase pathway for phosphonate degradation (2009), J. Biol. Chem., 284, 17216-17226.
[He 2011] He, S.M.; Wathier, M.; Podzelinska, K.; Wong, M.; McSorley, F.R.; Asfaw, A.; Hove-Jensen, B.; Jia, Z.; Zechel, D.L. Structure and mechanism of PhnP, a phosphodiesterase of the carbon-phosphorus lyase pathway (2011), Biochemistry, 50, 8603-8615.
[Hove-Jensen 2011] Hove-Jensen, B.; McSorley, F.R.; Zechel, D.L. Physiological role of phnP-specified phosphoribosyl cyclic phosphodiesterase in catabolism of organophosphonic acids by the carbon-phosphorus lyase pathway (2011), J. Am. Chem. Soc., 133, 3617-3624.